Text mining of the figure suggests these Homo sapiens genes: KIT, BRAF, SAMD9L

Caption: The RAS/MAP kinase signaling pathway. A growth factor binds to its cognate receptor tyrosine kinase (RTK), along with a transductive complex, which then activates RAS through an exchange of GTP for bound GDP. Active RAS then recruits inactive cytosolic BRAF to the membrane and activates BRAF. Active BRAF in turn phosphorylates MEK thereby activating this MAPK kinase to phosphorylate and activate the ERKs. Active ERK then translocates to the nucleus where it phosphorylates and regulates transcription factors, such as ELK. BRAF is mutated in about 60% of melanomas while NRAS is mutated in an additional 20%; the two events are functionally overlapping and thus genetically exclusive. The RTK, KIT, is mutated or amplified in about 40% of acral and mucosal melanomas. The various inhibitors are shown in red boxes.Abbreviations: MM, malignant melanoma; NM, nodular melanoma; SSM, superficial spreading melanoma.
Paper: The RAS/mitogen activated protein (MAP) kinase pathway in melanoma biology and therapeutics. Abel D Jarell, et al. Biologics. 2007 Dec;1(4):407-414. PMC2721285, F1
Pathway figure: RAS/MAP kinase signaling pathway
